TFIIH transcription factor complex
Homo sapiens, CORUM

Transcription factor IIH (TFIIH) is a multisubunit complex required for transcription and for DNA nucleotide excision repair.The GTF2H5 gene product has a role in regulating the level of TFIIH.

Functions: nucleus; DNA repair; regulation of DNA-templated transcription; cell cycle
Cell line: HeLa cells
Purification: molecular sieving; chromatography technology
Reference: PMID 8692842

Subunits (10):
- GTF2H1 (general transcription factor IIH subunit 1): General transcription factor IIH subunit 1
- GTF2H3 (general transcription factor IIH subunit 3): General transcription factor IIH subunit 3
- GTF2H4 (general transcription factor IIH subunit 4): General transcription factor IIH subunit 4
- GTF2H2 (general transcription factor IIH subunit 2): General transcription factor IIH subunit 2
- GTF2H5 (general transcription factor IIH subunit 5): General transcription factor IIH subunit 5
- MNAT1 (MNAT1 component of CDK activating kinase): CDK-activating kinase assembly factor MAT1
- ERCC2 (ERCC excision repair 2, TFIIH core complex helicase subunit): General transcription and DNA repair factor IIH helicase subunit XPD
- CCNH (cyclin H): Cyclin-H
- CDK7 (cyclin dependent kinase 7): Cyclin-dependent kinase 7
- ERCC3 (ERCC excision repair 3, TFIIH core complex helicase subunit): General transcription and DNA repair factor IIH helicase/translocase subunit XPB
